Ivermectin
Xenopus laevis, Comparative Toxicogenomics Database, MeSH D007559

Ivermectin results in decreased expression of mRNA:
- AASS.L, ABAT.L, ACOT12.L, ADSS1.L, ADSS1.S, ADTRP.S, AG1.S, AK1.L, ALDH7A1.L, AMY2A.L, ANGPTL7.L, ANGPTL7.S, APOBEC2.L, ARG2.L, ATF5.2.S, ATP12A.S, ATP1B2, ATP6AP1.S, ATP6V0A4.L, ATP6V0D2.L, ATP6V1AL.L, ATP6V1G3.L, AZIN2.S, BCS1L.L, BDNF.S, CAPN9.L, CARTPT.L, CAT1.L, CAT.L, CHTOP.S, CLIP3.S, CRHBP.S, CSRP2.L, CTPS2.L, CTSL.L, CYP27C1.L, DES.2.S, DHX58.L, DPYS.L, EIF2S1.S, ENO3.L, ERF.S, EXT1.S, FAM83A.L, FBP2.L, FBXW2.L, FOXI1.L, GLUD1.S, GPNMB.L, GZMH.S, HAL.2.L, HBG2.L, HDAC10.L, HMBOX1.L, HMX2.S, ITLN1.L, KRT12.2.S, KRT12.4.L, KRT15.S, KRT19, KRT70.L, KRT7.L, MTUS1.L, MUC2, MYHC, MYLC2A, MYOZ2.S, NMU.S, NPY.S, NR1H5.S, OLFM4.L, OTOGL2.L, PALS1.L, PCCA.L, PDE5A.S, PGAM2.L, PHKG1.S, PPL.L, PRPF3.S, PRSS2.L, PTX.S, PYGM.S, RDH10.S, RDH16.L, RGCC.S, RGS2.S, RIOK3.S, SCNN1B.S, SDS.L, SDS.S, SFXN3.L, SLC13A2.S, SLC16A3.L, SLC25A12.L, SLC25A4.L, SLC26A4.3.L, SLC26A4.3.S, SLC26A6.2.L, SLC35A3.L, SLC7A2.L, STX19.S, SYTL1.S, TAC1.L, TAC1.S, TBC1D24.2.L, TEKT3.L, TFCP2L1.S, TFPI2.L, THBS3.L, THDL17.L, THDL18.S, THDL20.S, TMEM72, TNNC1.S, TPTE2.L, TRIM29.S, TXNIP.L, WFDC2, XA-1.L, XB5937757.L (PMID 26443706)

Ivermectin results in increased expression of mRNA:
- A2ML1.L, ACIN1.S, ACOD1LB.L, AKR1C2.S, ALAS2.L, ANKRD37.L, ANXA13.L, ASCL1.L, ASS1.L, B2M.S, B3GNT7.S, BCL2L10, BIRC2.L, C4A.L, C6.L, C8A.L, C9.L, CA6.L, CCNB1.S, CD74.L, CEBPB.L, CFB.L, CFH.L, CHIT1.S, CNFN.L, CTSS.L, CTSV.L, CYB561.L, CYP3A4, CYP46A1.2.L, DDIT4.S, DRAM1.L, ECRG4.L, EGLN3.L, EIF2S1.S, EPB41L1.S, FAM162A.L, G6PC1.S, GBP1, GGH.2.L, GJB7.S, GMPPB.S, GNAT1.L, GNAT1.S, GSTP1.L, HACD4.L, HIGD1A.L, HIGD1A.S, HSPB1.S, IFI30, IKBKE.L, INSIG1.L, ISYNA1.L, JUNB.L, KIF20A.L, KLHL40.S, KTN1, LACC1.L, LSR.S, MASP1.L, MATN1.L, MICALL2.L, MIG30.L, MKI67.S, MMP13.S, MMP8.L, MYD88.L, NMRAL1.S, NODAL3.L, NUCB1.L, OPN1SW.L, P2RX4.L, P4HB.L, PCK1, PCK1.S, PDE6B.L, PDE6H.S, PFKFB3, PGK1, PLA2G2E.S, PMEL.S, PMM1.L, POMC.L, POMC.S, PPARG.L, PPP2R2B.L, PRKCD.L, PRPH2.S, PSMD3.S, PSTPIP2.S, PTAFR.L, RAB27A.S, RANBP1.S, RILPL2.L, RSF1, SIRT2.S, SLC25A17.L, SLTM, SNAI2.L, SNX10.L, SNX31.L, SOX10.L, STEAP4.2.L, SYN2.S, SYNJ2BP.L, SYT1.L, TM4SF4.L, TNIP2.L, TOP1.2.S, TSPAN1.L, TSPAN8.L, TXN.L, UAP1L1.L, UGDH.L, UGT1A6, URGCP, VAMP8.S (PMID 26443706)

Effects on cell and tissue processes:
- Ivermectin results in increased adenylate cyclase-activating serotonin receptor signaling pathway, in Embryo, Nonmammalian, Cells (PMID 26443706)
- [Ivermectin results in increased adenylate cyclase-activating serotonin receptor signaling pathway] which results in increased positive regulation of cell migration, in Embryo, Nonmammalian, Melanocytes (PMID 26443706)
- [Ivermectin results in increased adenylate cyclase-activating serotonin receptor signaling pathway] which results in increased positive regulation of cell population proliferation, in Embryo, Nonmammalian, Melanocytes (PMID 26443706)
- [Ivermectin results in increased adenylate cyclase-activating serotonin receptor signaling pathway] which results in increased regulation of embryonic cell shape, in Embryo, Nonmammalian, Melanocytes (PMID 26443706)
- [Ivermectin results in increased positive regulation of membrane depolarization] which results in increased adenylate cyclase-activating serotonin receptor signaling pathway, in Embryo, Nonmammalian, Cells (PMID 26443706)
- [[Ivermectin results in increased positive regulation of membrane depolarization] which results in increased adenylate cyclase-activating serotonin receptor signaling pathway] which results in increased pigmentation, in Embryo, Nonmammalian, Melanocytes (PMID 26443706)
- 2',5'-dideoxyadenosine inhibits the reaction [Ivermectin results in increased pigmentation], in Tissues (PMID 26443706)
- altanserin inhibits the reaction [Ivermectin results in increased pigmentation], in Tissues (PMID 26443706)
- Fluoxetine inhibits the reaction [Ivermectin results in increased pigmentation], in Tissues (PMID 26443706)
- Ivermectin results in increased pigmentation, in Tissues (PMID 26443706)
- Methiothepin inhibits the reaction [Ivermectin results in increased pigmentation], in Tissues (PMID 26443706)
- MSH Release-Inhibiting Hormone inhibits the reaction [Ivermectin results in increased pigmentation], in Tissues (PMID 26443706)
- N-(2-(4-bromocinnamylamino)ethyl)-5-isoquinolinesulfonamide inhibits the reaction [Ivermectin results in increased pigmentation], in Tissues (PMID 26443706)
- Reserpine inhibits the reaction [Ivermectin results in increased pigmentation], in Tissues (PMID 26443706)
- Ivermectin results in increased positive regulation of cAMP-dependent protein kinase activity, in Embryo, Nonmammalian, Melanocytes (PMID 26443706)
- Ivermectin results in increased positive regulation of cAMP-mediated signaling, in Embryo, Nonmammalian, Melanocytes (PMID 26443706)
- Ivermectin results in increased positive regulation of CREB transcription factor activity, in Embryo, Nonmammalian, Melanocytes (PMID 26443706)
- Ivermectin results in increased positive regulation of membrane depolarization, in Embryo, Nonmammalian, Cells (PMID 26443706)
